MNXR196825: indole-3-acetate monooxygenase

Reaction: NADH (MNXM10) + H(+) (MNXM1) + indole (MNXM735090) + O2 (MNXM735438) = indoxyl (MNXM1368771) + NAD(+) (MNXM8) + H2O (WATER)
Mass and charge balanced.
Compounds:
- NADH (MNXM10; chebi:57945), C21H27N7O14P2, charge -2, SMILES NC(=O)C1=CN([C@@H]2O[C@H](COP(=O)([O-])OP(=O)([O-])OC[C@H]3O[C@@H](N4C=NC5=C4N=CN=C5N)[C@H](O)[C@@H]3O)[C@@H](O)[C@H]2O)C=CC1
- H(+) (MNXM1; mnx:PROTON), H, charge 1, SMILES [H+]
- indole (MNXM735090; chebi:16881), C8H7N, charge 0, SMILES C1=CC2=C(C=C1)NC=C2
- O2 (MNXM735438; chebi:15379), O2, charge 0, SMILES O=O
- indoxyl (MNXM1368771; chebi:17840), C8H7NO, charge 0, SMILES OC1=CNC2=CC=CC=C12
- NAD(+) (MNXM8; chebi:57540), C21H26N7O14P2, charge -1, SMILES NC(=O)C1=CC=C[N+]([C@@H]2O[C@H](COP(=O)([O-])OP(=O)([O-])OC[C@H]3O[C@@H](N4C=NC5=C4N=CN=C5N)[C@H](O)[C@@H]3O)[C@@H](O)[C@H]2O)=C1
- H2O (WATER; mnx:WATER), H2O, charge 0, SMILES [H]O[H]
EC numbers: 1.14.13.235 (indole-3-acetate monooxygenase)

The same reaction in each source database:
- MetaCyc RXN-14713: indole + dioxygen + NADH + H+ => indoxyl + H2O + NAD+
- Rhea 52836: indole + NADH + O2 + H(+) = indoxyl + NAD(+) + H2O
